Hinokinin (cpd07513) in ModelSEED biochemistry

formula C20H18O6, charge 0, mass 354.0; SMILES O=C1OC[C@H](Cc2ccc3c(c2)OCO3)[C@H]1Cc1ccc2c(c1)OCO2; InChIKey DDWGQGZPYDSYEL-LSDHHAIUSA-N

Synonyms: (-)-hinokinin; (-)-hinoquinin; hinoquinin

KEGG C10627; MetaCyc CPD-17598

Formed in:
- NADPH + O2 + H+ + ((3R,4R)-4-(2H-1,3-benzodioxol-5-ylmethyl)-3-[(4-hydroxy-3-methoxyphenyl)methyl]oxolan-2-one => 2 H2O + NADP + Hinokinin (rxn46705)
- O2 + Reduced flavin + ((3R,4R)-4-(2H-1,3-benzodioxol-5-ylmethyl)-3-[(4-hydroxy-3-methoxyphenyl)methyl]oxolan-2-one <=> 2 H2O + H+ + Hinokinin + Flavin (rxn60032)